Corneal endothelium
Organism: Homo sapiens
Source: UniProt tissue, tissue

Members (4):
- AGBL1, DDB2, SLC4A11, TMEM98